Organism: Mus musculus
Source: PhosphoSitePlus regulatory sites

Modified sites with a known effect (1):
- T11 phosphorylation: TSSSSSStFEHLWSS | function: molecular association, regulation | process: transcription, induced | protein binding: p300 (induced) | PMID 19218448

Protein: Tp73 (transformation related protein 73)
Protein type: DNA-binding; Transcription factor; Tumor suppressor
UniProt: Q9JJP2
